3-methyl-2-(3-pyridyl)-1-indoleoctanoic acid
organism not stated, Comparative Toxicogenomics Database, MeSH C049113

Effects on cell and tissue processes:
- 3-methyl-2-(3-pyridyl)-1-indoleoctanoic acid inhibits the reaction [8-isoprostaglandin E2 results in increased cell death], in Oligodendroglia, Stem Cells (PMID 15223069)
